# TCP4 regulon

Organism: Arabidopsis thaliana
Source: AGRIS AtRegNet

Activated targets (1):
- YUC5 (AT5G43890), Flavin-binding monooxygenase family protein: direct, PMID 27597774

Regulator gene: AT3G15030, TCP family transcription factor 4
